# 3-Hydroxyisobutyric Acid Dehydrogenase Deficiency (SMP0000521, PW000497)

Organism: Homo sapiens
Category: Metabolite Pathway / Disease

## Reactions and transport
1. Oxoglutaric acid + L-Leucine => Ketoleucine + L-Glutamic acid; enzyme: Branched-chain-amino-acid aminotransferase, cytosolic (BCAT1); EC 2.6.1.42; in Cytosol
2. 3-Hydroxyisovaleryl-CoA => Water + 3-Methylcrotonyl-CoA; enzyme: Enoyl-CoA hydratase, mitochondrial (ECHS1); EC 4.2.1.17; in Mitochondrion
3. Oxoglutaric acid + L-Valine => α-Ketoisovaleric acid + L-Glutamic acid; enzyme: Branched-chain-amino-acid aminotransferase, cytosolic (BCAT1); EC 2.6.1.42; in Cytosol
4. Oxoglutaric acid + L-Isoleucine => 3-Methyl-2-oxovaleric acid + L-Glutamic acid; enzyme: Branched-chain-amino-acid aminotransferase, cytosolic (BCAT1); EC 2.6.1.42; in Cytosol
5. Oxoglutaric acid + (S)-beta-Aminoisobutyric acid <=> L-Glutamic acid + (S)-Methylmalonic acid semialdehyde; enzyme: 4-aminobutyrate aminotransferase, mitochondrial (ABAT); in Mitochondrion
6. NAD + Water + (S)-Methylmalonic acid semialdehyde + Coenzyme A => Propionyl-CoA + Hydrogen carbonate + NADH; enzyme: Methylmalonate-semialdehyde dehydrogenase [acylating], mitochondrial (ALDH6A1); in Mitochondrion
7. Adenosine triphosphate + 3-Methylcrotonyl-CoA + Hydrogen carbonate => 3-Methylglutaconyl-CoA + Adenosine diphosphate; enzyme: Methylcrotonoyl-CoA carboxylase beta chain, mitochondrial (MCCC2), Methylcrotonoyl-CoA carboxylase subunit alpha, mitochondrial (MCCC1); EC 6.4.1.4; in Cytosol
8. Water + 3-Methylglutaconyl-CoA => 3-Hydroxy-3-methylglutaryl-CoA; enzyme: Methylglutaconyl-CoA hydratase, mitochondrial (AUH); EC 4.2.1.18; in Mitochondrion
9. 3-Hydroxy-3-methylglutaryl-CoA => Acetyl-CoA; enzyme: Hydroxymethylglutaryl-CoA lyase, mitochondrial (HMGCL); EC 4.1.3.4; in Mitochondrion
10. 2 Acetyl-CoA => Acetoacetyl-CoA + Coenzyme A; enzyme: Acetyl-CoA acetyltransferase, mitochondrial (ACAT1); EC 2.3.1.9; in Mitochondrion
11. Acetoacetyl-CoA + Water + Acetyl-CoA => Coenzyme A + 3-Hydroxy-3-methylglutaryl-CoA; enzyme: Hydroxymethylglutaryl-CoA synthase, mitochondrial (HMGCS2); EC 2.3.3.10; in Mitochondrion
12. 3-Hydroxy-3-methylglutaryl-CoA => Acetoacetic acid; enzyme: Hydroxymethylglutaryl-CoA lyase, mitochondrial (HMGCL); EC 4.1.3.4; in Mitochondrial Matrix
13. Adenosine triphosphate + Propionyl-CoA + Hydrogen carbonate => S-Methylmalonyl-CoA + Adenosine diphosphate + Phosphate; enzyme: Propionyl-CoA carboxylase beta chain, mitochondrial (PCCB), Propionyl-CoA carboxylase alpha chain, mitochondrial (PCCA); EC 6.4.1.3; in Mitochondrion
14. S-Methylmalonyl-CoA => R-Methylmalonyl-CoA; in Mitochondrion
15. R-Methylmalonyl-CoA => Succinyl-CoA; in Mitochondrion
16. Succinyl-CoA + Acetoacetic acid => Acetoacetyl-CoA + Succinic acid; enzyme: Succinyl-CoA:3-ketoacid coenzyme A transferase 1, mitochondrial (OXCT1); EC 2.8.3.5; in Mitochondrion
17. Water + (S)-Methylmalonic acid semialdehyde + Oxygen => Methylmalonic acid + Hydrogen peroxide; enzyme: Aldehyde oxidase (AOX1); in Mitochondrion
18. Methylmalonic acid => R-Methylmalonyl-CoA; in Mitochondrion
19. NAD + Water + (S)-Methylmalonic acid semialdehyde => Methylmalonic acid + NADH; enzyme: Aldehyde dehydrogenase, mitochondrial (ALDH2); EC 1.2.1.3; in Mitochondrion
20. 3-Methyl-2-oxovaleric acid + Thiamine pyrophosphate => Carbon dioxide + 2-Methyl-1-hydroxypropyl-ThPP; enzyme: 2-oxoisovalerate dehydrogenase (BCKDHB, BCKDHA); EC 1.2.4.4; in Mitochondrion
21. 2-Methyl-1-hydroxypropyl-ThPP => S-(2-Methylpropionyl)-dihydrolipoamide-E; in Mitochondrial Matrix
22. Coenzyme A + S-(2-Methylpropionyl)-dihydrolipoamide-E => Isobutyryl-CoA + Dihydrolipoamide; enzyme: Lipoamide acyltransferase component of branched-chain alpha-keto acid dehydrogenase complex, mitochondrial (DBT); EC 2.3.1.168; in Mitochondrion
23. Isobutyryl-CoA + electron-transfer flavoprotein => Reduced electron-transfer flavoprotein + Methacrylyl-CoA; enzyme: Short/branched chain specific acyl-CoA dehydrogenase, mitochondrial (ACADSB), Short-chain specific acyl-CoA dehydrogenase, mitochondrial (ACADS), Isobutyryl-CoA dehydrogenase, mitochondrial (ACAD8); EC 1.3.8.1; in Mitochondrion
24. Water + Methacrylyl-CoA => (S)-3-Hydroxyisobutyryl-CoA; enzyme: Enoyl-CoA hydratase, mitochondrial (ECHS1); EC 4.2.1.17; in Mitochondrion
25. Water + (S)-3-Hydroxyisobutyryl-CoA => Coenzyme A + (S)-3-Hydroxyisobutyric acid; enzyme: 3-hydroxyisobutyryl-CoA hydrolase, mitochondrial (HIBCH); EC 3.1.2.4; in Mitochondrion
26. NAD + (S)-3-Hydroxyisobutyric acid => (S)-Methylmalonic acid semialdehyde + Hydrogen Ion + NADH; enzyme: Enoyl-CoA hydratase, mitochondrial (ECHS1), 3-hydroxyisobutyrate dehydrogenase, mitochondrial (HIBADH); EC 1.1.1.31; in Mitochondrion
27. Isobutyryl-CoA + electron-transfer flavoprotein <=> Reduced electron-transfer flavoprotein + Methacrylyl-CoA; enzyme: Medium-chain specific acyl-CoA dehydrogenase, mitochondrial (ACADM); EC 1.3.8.7; in Mitochondrion
28. Dihydrolipoamide [Mitochondrion] + NAD [Mitochondrion] => Lipoamide [Mitochondrion] + NADH [Mitochondrial Matrix] + Hydrogen Ion [Mitochondrion]; enzyme: Dihydrolipoyl dehydrogenase E3 (DLD) in Mitochondrial Matrix; EC 1.8.1.4
29. Lipoamide => S-(2-Methylpropionyl)-dihydrolipoamide-E; enzyme: 2-oxoisovalerate dehydrogenase subunit beta, mitochondrial (BCKDHB), 2-oxoisovalerate dehydrogenase subunit alpha, mitochondrial (BCKDHA); EC 1.2.4.4; in Mitochondrial Matrix
30. Lipoamide + 2-Methyl-1-hydroxypropyl-ThPP => Thiamine pyrophosphate + S-(2-Methylbutanoyl)-dihydrolipoamide; enzyme: 2-oxoisovalerate dehydrogenase subunit beta, mitochondrial (BCKDHB), 2-oxoisovalerate dehydrogenase subunit alpha, mitochondrial (BCKDHA); EC 1.2.4.4; in Cytosol
31. Coenzyme A + S-(2-Methylbutanoyl)-dihydrolipoamide => 2-Methylbutyryl-CoA + Dihydrolipoamide; enzyme: Lipoamide acyltransferase component of branched-chain alpha-keto acid dehydrogenase complex, mitochondrial (DBT); EC 2.3.1.168; in Mitochondrion
32. 2-Methylbutyryl-CoA + electron-transfer flavoprotein => Tiglyl-CoA + Reduced electron-transfer flavoprotein; enzyme: Short/branched chain specific acyl-CoA dehydrogenase, mitochondrial (ACADSB), Short-chain specific acyl-CoA dehydrogenase, mitochondrial (ACADS); EC 1.3.8.1; in Mitochondrion
33. Water + Tiglyl-CoA => 2-Methyl-3-hydroxybutyryl-CoA; enzyme: Enoyl-CoA hydratase, mitochondrial (ECHS1); EC 4.2.1.17; in Mitochondrion
34. NAD + 2-Methyl-3-hydroxybutyryl-CoA <=> 2-Methylacetoacetyl-CoA + NADH; enzyme: 3-hydroxyacyl-CoA dehydrogenase type-2 (HSD17B10); in Mitochondrion
35. Coenzyme A + 2-Methylacetoacetyl-CoA => Propionyl-CoA + Acetyl-CoA; enzyme: 3-ketoacyl-CoA thiolase, mitochondrial (ACAA2); EC 2.3.1.16; in Mitochondrion
36. 2-Methylbutyryl-CoA + electron-transfer flavoprotein <=> Tiglyl-CoA + Reduced electron-transfer flavoprotein; enzyme: Medium-chain specific acyl-CoA dehydrogenase, mitochondrial (ACADM); EC 1.3.8.7; in Mitochondrion
37. α-Ketoisovaleric acid + Thiamine pyrophosphate => Carbon dioxide + 2-Methyl-1-hydroxypropyl-ThPP; enzyme: 2-oxoisovalerate dehydrogenase (BCKDHA, BCKDHB); EC 1.2.4.4; in Cytosol
38. Ketoleucine + Thiamine pyrophosphate => Carbon dioxide + 3-Methyl-1-hydroxybutyl-ThPP; enzyme: 2-oxoisovalerate dehydrogenase (BCKDHB, BCKDHA); EC 1.2.4.4; in Mitochondrion
39. 3-Methyl-1-hydroxybutyl-ThPP + 2-Methyl-1-hydroxypropyl-ThPP => Thiamine pyrophosphate; enzyme: 2-oxoisovalerate dehydrogenase subunit alpha, mitochondrial (BCKDHA), 2-oxoisovalerate dehydrogenase subunit beta, mitochondrial (BCKDHB); EC 1.2.4.4; in Mitochondrial Matrix
40. 3-Methyl-1-hydroxybutyl-ThPP + Lipoamide => S-(3-Methylbutanoyl)-dihydrolipoamide-E; enzyme: 2-oxoisovalerate dehydrogenase subunit alpha, mitochondrial (BCKDHA), 2-oxoisovalerate dehydrogenase subunit beta, mitochondrial (BCKDHB); EC 1.2.4.4; in Mitochondrial Matrix
41. S-(3-Methylbutanoyl)-dihydrolipoamide-E + Coenzyme A => Isovaleryl-CoA + Dihydrolipoamide; enzyme: Lipoamide acyltransferase component of branched-chain alpha-keto acid dehydrogenase complex, mitochondrial (DBT); EC 2.3.1.168; in Mitochondrion
42. electron-transfer flavoprotein + Isovaleryl-CoA => Reduced electron-transfer flavoprotein + 3-Methylcrotonyl-CoA; enzyme: Isovaleryl-CoA dehydrogenase, mitochondrial (IVD); EC 1.3.8.4; in Mitochondrion
43. electron-transfer flavoprotein + Isovaleryl-CoA <=> Reduced electron-transfer flavoprotein + 3-Methylcrotonyl-CoA; enzyme: Medium-chain specific acyl-CoA dehydrogenase, mitochondrial (ACADM); EC 1.3.8.7; in Mitochondrion

## Linked pathways
Pyrimidine Metabolism (SMP0000046) via (S)-beta-Aminoisobutyric acid; Citric Acid Cycle (SMP0000057) via Acetyl-CoA, Succinyl-CoA; Propanoate Metabolism (SMP0000016) via Propionyl-CoA

## Proteins
3-hydroxyisobutyrate dehydrogenase, mitochondrial (HIBADH, P31937); Enoyl-CoA hydratase, mitochondrial (ECHS1, P30084); Isovaleryl-CoA dehydrogenase, mitochondrial (IVD, P26440); Medium-chain specific acyl-CoA dehydrogenase, mitochondrial (ACADM, P11310); Short-chain specific acyl-CoA dehydrogenase, mitochondrial (ACADS, P16219); Aldehyde oxidase (AOX1, Q06278); 3-hydroxyacyl-CoA dehydrogenase type-2 (HSD17B10, Q99714); Short/branched chain specific acyl-CoA dehydrogenase, mitochondrial (ACADSB, P45954); Methylmalonate-semialdehyde dehydrogenase [acylating], mitochondrial (ALDH6A1, Q02252); Dihydrolipoyl dehydrogenase, mitochondrial (DLD, P09622); Aldehyde dehydrogenase, mitochondrial (ALDH2, P05091); Hydroxymethylglutaryl-CoA lyase, mitochondrial (HMGCL, P35914); Branched-chain-amino-acid aminotransferase, cytosolic (BCAT1, P54687); 2-oxoisovalerate dehydrogenase subunit alpha, mitochondrial (BCKDHA, P12694); 2-oxoisovalerate dehydrogenase subunit beta, mitochondrial (BCKDHB, P21953); 3-ketoacyl-CoA thiolase, mitochondrial (ACAA2, P42765); Hydroxymethylglutaryl-CoA synthase, mitochondrial (HMGCS2, P54868); Acetyl-CoA acetyltransferase, mitochondrial (ACAT1, P24752); Methylcrotonoyl-CoA carboxylase subunit alpha, mitochondrial (MCCC1, Q96RQ3); Methylcrotonoyl-CoA carboxylase beta chain, mitochondrial (MCCC2, Q9HCC0); 4-aminobutyrate aminotransferase, mitochondrial (ABAT, P80404); Propionyl-CoA carboxylase alpha chain, mitochondrial (PCCA, P05165); Propionyl-CoA carboxylase beta chain, mitochondrial (PCCB, P05166); Succinyl-CoA:3-ketoacid coenzyme A transferase 1, mitochondrial (OXCT1, P55809); 3-hydroxyisobutyryl-CoA hydrolase, mitochondrial (HIBCH, Q6NVY1); Isobutyryl-CoA dehydrogenase, mitochondrial (ACAD8, Q9UKU7); Methylglutaconyl-CoA hydratase, mitochondrial (AUH, Q13825); Lipoamide acyltransferase component of branched-chain alpha-keto acid dehydrogenase complex, mitochondrial (DBT, P11182)

## Metabolites
(S)-3-Hydroxyisobutyric acid; (S)-3-Hydroxyisobutyryl-CoA; (S)-Methylmalonic acid semialdehyde; (S)-beta-Aminoisobutyric acid; 2-Methyl-1-hydroxypropyl-ThPP; 2-Methyl-3-hydroxybutyryl-CoA; 2-Methylacetoacetyl-CoA; 2-Methylbutyryl-CoA; 3-Hydroxy-3-methylglutaryl-CoA; 3-Hydroxyisovaleryl-CoA; 3-Methyl-1-hydroxybutyl-ThPP; 3-Methyl-2-oxovaleric acid; 3-Methylcrotonyl-CoA; 3-Methylglutaconyl-CoA; Acetoacetic acid; Acetoacetyl-CoA; Acetyl-CoA; Adenosine diphosphate; Adenosine triphosphate; Carbon dioxide; Coenzyme A; Dihydrolipoamide; Hydrogen Ion; Hydrogen carbonate; Hydrogen peroxide; Isobutyryl-CoA; Isovaleryl-CoA; Ketoleucine; L-Glutamic acid; L-Isoleucine; L-Leucine; L-Valine; Lipoamide; Methacrylyl-CoA; Methylmalonic acid; NAD; NADH; Oxoglutaric acid; Oxygen; Phosphate; Propionyl-CoA; R-Methylmalonyl-CoA; Reduced electron-transfer flavoprotein; S-(2-Methylbutanoyl)-dihydrolipoamide; S-(2-Methylpropionyl)-dihydrolipoamide-E; S-(3-Methylbutanoyl)-dihydrolipoamide-E; S-Methylmalonyl-CoA; Succinic acid; Succinyl-CoA; Thiamine pyrophosphate; Tiglyl-CoA; Water; electron-transfer flavoprotein; α-Ketoisovaleric acid

## Summary
3-Hydroxyisobutyric acid dehydrogenase deficiency (3-hydroxyisobutyric aciduria) is an extremely rare inborn error of metabolism (IEM), potentially caused by numerous mechanisms. It is currently thought to be autosomal recessively inherited. At least two cases of 3-hydroxyisobutyric aciduria were determined to be caused by a mutation in the ALDH6A1 gene, which encodes acylating methylmalonate-semialdehyde dehydrogenase. This enzyme converts 2-methyl-3-oxopropanoate, CoA and water into propanoyl-CoA, using NAD+ as an oxidizing agent, and producing a hydrogen ion and hydrogencarbonate as byproducts. Other forms of 3-hydroxyisobutyric aciduria may be caused by a mutation in the gene encoding 3-hydroxyisobutyrate dehydrogenase, which forms (S)-methylmalonic acid semialdehyde from (S)-3-hydroxyisobutyric acid. This mutation leads to an accumulation of (S)-3-hydroxyisobutyric acid, as no other processes in the pathway use it. 3-hydroxyisobutyric aciduria is characterized by elevated levels of 3-hydroxyisobutyric acid excreted in the urine. Symptoms of the disorder include dysmorphic features, developmental delays and intellectual disabilities. Treatments are not currently well researched due to the rarity of the condition, but protein-restricted diets may be helpful. It is estimated that 3-hydroxyisobutyric aciduria affects less than 1 in 1,000,000 people, with only 12 cases having been reported by 2006.

## References
PMID 16466957, PMID 9590056, PMID 21863277, PMID 21104317, PMID 22326532, PMID 2365818, PMID 8651316, PMID 21844576, PMID 1420356, PMID 14702039, PMID 8406489, PMID 3693355